Complex: AP-3 adaptor complex
Organism: Saccharomyces cerevisiae S288C
Source: CYC2008 curated catalogue

Subunits:
1. APL5
2. APL6
3. APM3
4. APS3

Method: Co-purification
References: PMID 9335339